Organism: Escherichia coli O1:K1 / APEC

Member: 3-ketoacyl-CoA thiolase, gene fadA (Ecok1_38280), UniProt A1AI32, EC 2.3.1.16
  an acyl-CoA + acetyl-CoA = a 3-oxoacyl-CoA + CoA [RHEA:21564]
  Location: Cytoplasm
  Function: Catalyzes the final step of fatty acid oxidation in which acetyl-CoA is released and the CoA ester of a fatty acid two carbons shorter is formed.
  Evidence for the pathway: by sequence model
Member: 3-ketoacyl-CoA thiolase, gene fadI (Ecok1_22350), UniProt A1ADI9, EC 2.3.1.16
  an acyl-CoA + acetyl-CoA = a 3-oxoacyl-CoA + CoA [RHEA:21564]
  Location: Cytoplasm
  Evidence for the pathway: by sequence model
Member: Fatty acid oxidation complex subunit alpha, gene fadJ (Ecok1_22340), UniProt A1ADI8, EC 4.2.1.17, 5.1.2.3, 1.1.1.35
  a (3S)-3-hydroxyacyl-CoA = a (2E)-enoyl-CoA + H2O [RHEA:16105]
  a 4-saturated-(3S)-3-hydroxyacyl-CoA = a (3E)-enoyl-CoA + H2O [RHEA:20724]
  a (3S)-3-hydroxyacyl-CoA + NAD(+) = a 3-oxoacyl-CoA + NADH + H(+) [RHEA:22432]
  (3S)-3-hydroxybutanoyl-CoA = (3R)-3-hydroxybutanoyl-CoA [RHEA:21760]
  Location: Cytoplasm
  Function: Catalyzes the formation of a hydroxyacyl-CoA by addition of water on enoyl-CoA. Also exhibits 3-hydroxyacyl-CoA epimerase and 3-hydroxyacyl-CoA dehydrogenase activities.
  Evidence for the pathway: by sequence model

Pathway: fatty acid beta-oxidation (lipid metabolism) in Escherichia coli O1:K1 / APEC.
